# Tas2r139
Organism: Mus musculus

Ligands in cell-cell communication lists:
1. Agt (Angiotensinogen): listed by NicheNet v1; predicted
2. Apln (Apelin): listed by NicheNet v1; predicted
3. Ccl19 (C-C motif chemokine 19): listed by NicheNet v1; predicted
4. Ccl20 (C-C motif chemokine 20): listed by NicheNet v1; predicted
5. Ccl21a (C-C motif chemokine 21a): listed by NicheNet v1; predicted
6. Ccl25 (C-C motif chemokine 25): listed by NicheNet v1; predicted
7. Ccl28 (C-C motif chemokine 28): listed by NicheNet v1; predicted
8. Ccl5 (C-C motif chemokine 5): listed by NicheNet v1; predicted
9. Cort (Cortistatin): listed by NicheNet v1; predicted
10. Cxcl1 (Growth-regulated alpha protein): listed by NicheNet v1; predicted
11. Cxcl10 (C-X-C motif chemokine 10): listed by NicheNet v1; predicted
12. Cxcl11 (C-X-C motif chemokine 11): listed by NicheNet v1; predicted
13. Cxcl12 (Stromal cell-derived factor 1): listed by NicheNet v1; predicted
14. Cxcl13 (C-X-C motif chemokine 13): listed by NicheNet v1; predicted
15. Cxcl16 (C-X-C motif chemokine 16): listed by NicheNet v1; predicted
16. Cxcl2 (C-X-C motif chemokine 2): listed by NicheNet v1; predicted
17. Cxcl5 (C-X-C motif chemokine 5): listed by NicheNet v1; predicted
18. Cxcl9 (C-X-C motif chemokine 9): listed by NicheNet v1; predicted
19. Gal (Galanin peptides): listed by NicheNet v1; predicted
20. Gm13306: listed by NicheNet v1; predicted
21. Hc: listed by NicheNet v1; predicted
22. Insl5 (Insulin-like peptide INSL5): listed by NicheNet v1; predicted
23. Npy (Pro-neuropeptide Y): listed by NicheNet v1; predicted
24. Pdyn (Proenkephalin-B): listed by NicheNet v1; predicted
25. Penk (Proenkephalin-A): listed by NicheNet v1; predicted
26. Pf4 (Platelet factor 4): listed by NicheNet v1; predicted
27. Pmch (Pro-MCH): listed by NicheNet v1; predicted
28. Pnoc (Prepronociceptin): listed by NicheNet v1; predicted
29. Pomc (Pro-opiomelanocortin): listed by NicheNet v1; predicted
30. Ppbp: listed by NicheNet v1; predicted
31. Ppy (Pancreatic polypeptide prohormone): listed by NicheNet v1; predicted
32. Pyy (Peptide YY): listed by NicheNet v1; predicted
33. Rln3 (Relaxin-3): listed by NicheNet v1; predicted
34. Saa1 (Serum amyloid A-1 protein): listed by NicheNet v1; predicted
35. Sst (Somatostatin): listed by NicheNet v1; predicted